TAB3: pathway-derived functional interactions
Reactome functional interaction network. Organism: Homo sapiens.

- TAB3 acts on [activation, catalysis, same complex, shared input] UBE2N, UBE2V1.
- TAB3 acts on [activation, same complex, shared input] IRAK1, IRAK2, NOD1, NOD2, RIPK2, TRAF6.
- TAB3 acts on [catalysis] MAP2K3, MAP2K4, MAP2K6, MAP2K7, RPS27A, UBA52, UBB, UBC.
- TAB3 acts on and is inhibited (-) by [catalysis, inhibition, same complex, shared input] IKBKG.
- TAB3 acts on and is inhibited (-) by [catalysis, inhibition] CHUK, IKBKB.
- TAB3 is functionally linked, without direction, to [same complex, same reaction] MAP3K7, TAB1.
- TAB3 is functionally linked, without direction, to [same complex, shared input] ALPK1, BIRC2, BIRC3, CD14, LY96, PRKCQ, RBCK1, RIPK1, RNF31, SHARPIN, TICAM1, TICAM2, TIFA, TLR3, TLR4, TNF, TNFRSF1A, TRADD, TRAF2.
- TAB3 is functionally linked, without direction, to [same reaction] TAB2.
- TAB3 is inhibited by (-) [inhibition] CYLD, TNFAIP3, USP18.